PI3K pathway inhibitors: potential prospects as adjuncts to vaccine immunotherapy for glioblastoma
PI3K pathway inhibitors: potential prospects as adjuncts to vaccine immunotherapy for glioblastoma. Taemin Oh, et al. Immunotherapy. ;6(6):737-753. PMC4580256, F1

(1) First, ligands bind to receptors to promote receptor phosphorylation. (2) The PI3K protein attaches to the receptor, and (3) facilitates the conversion of PIP2 to PIP3. PTEN inhibits this step. (4) PIP3 goes to activate both PDK-1 and AKT, the former of which is required to activate the latter. (5) Phosphorylated AKT subsequently is involved in cell apoptosis and proliferation, and also activates mTOR. PI3K pathway inhibitors act on various steps within this pathway to inhibit pathway signaling. PDK-1: Phosphoinositide-dependent protein kinase-1; PIP2: Phosphatidylinositol-4,5-bisphosphate; PIP3: Phosphatidylinostiol-3,4,5-trisphosphate.

Text mining of the figure suggests these Homo sapiens genes: PDK1, PTEN, MTOR
